Reaction: Extracellular lipopolysaccharide group O:21 with a long O antigen polysaccharide (MNXM1092099) [side 1] = Extracellular lipopolysaccharide group O:21 with a long O antigen polysaccharide (MNXM1092099) [side 2]
Mass and charge balanced. Transport between compartments.
Compounds:
- Extracellular lipopolysaccharide group O:21 with a long O antigen polysaccharide (MNXM1092099; biggM:LPS21__L)

The same reaction in each source database:
- BiGG: Extracellular lipopolysaccharide group O:21 with a long O antigen polysaccharide [model boundary] = Extracellular lipopolysaccharide group O:21 with a long O antigen polysaccharide [extracellular]
- BiGG: Extracellular lipopolysaccharide group O:21 with a long O antigen polysaccharide [extracellular] = Extracellular lipopolysaccharide group O:21 with a long O antigen polysaccharide [periplasm]

Names: Lipopolysaccharide with a long O-antigenconsisting of 15 repeat unitsgroup O:21 export; Lipopolysaccharide with long O-antigen consisting of 25 repeat units group O:21 lpt translocase via ATP binding cassette

Source identifiers: BiGG EX_LPS21__L_e, BiGG LPS21TL
MetaNetX MNXR156485
